Simplified schematic of the metabolic networks related to and/or affected by B vitamin administration, as identified through multivariate, univariate, and pathway analyses
Role of B vitamins in modulating homocysteine and metabolic pathways linked to brain atrophy: Metabolomics insights from the VITACOG trial. Tereza Kacerova, et al. Alzheimers Dement. 2025 Jul;21(7). PMC12276071, F5

A simplified schematic of the metabolic networks related to and/or affected by B vitamin administration, as identified through multivariate, univariate, and pathway analyses. The primary pathways include glycolysis, the TCA cycle, glutamine/glutamate/γ‐aminobutyric acid (GABA) metabolism, the kynurenine pathway, and Hcy metabolism (including the folate and methionine cycles). Metabolites highlighted in blue exhibited decreased abundance after treatment, while those in red showed increased abundance. Metabolites shown in black were not detected by the analytical platforms used in this study. This schematic was created by the authors based on established metabolic pathways. Glu, glutamate; Gly, glycine; GSH, glutathione; Hcy, homocysteine
